Possible Homo sapiens genes, matched automatically to the figure's text: PIK3CA, PIK3CG, PIK3R3, PIK3R4, PIK3CB, PIK3CD, PIK3R5, PIK3R6, AKT2, AKT3, AKT1, RASD1

Caption: Working model of a putative hsa-miR-375 pathway: Hsa-miR-375 is involved in a positive feedback loop with ERα, thereby blocking RASD1, which in itself interferes with the PI3K/Akt pathway.
Paper: Hsa-miR-375/RASD1 Signaling May Predict Local Control in Early Breast Cancer. Barbara Zellinger, et al. Genes (Basel). 2020 Dec;11(12):1404. PMC7759924, AF7
Pathway figure: Working model of a putative hsa-miR-375 pathway: Hsa-miR-375 is involved in a positive feedback loop with ERA, thereby blocking RASD1, which in itself interferes with the PI3K/Akt pathway
